# Adult Oligodendroglioma
Organism: Homo sapiens
Source: DisGeNet, disease

Members (6):
- DTX1, GDNF, HES1, HEY1, IDH1, IDH2